A human gene variant entry

Variations:
* mutations; OmimVar: 611254

Networks:
* HH signaling (nt06501)

Diseases:
* Acrocallosal syndrome (H00263)
* Joubert syndrome and related disorders (H00530)
* Hydrolethalus syndrome (H01265)

This variant is KIF7 mutation.
KEGG variant 374654v1, Homo sapiens
Type: Loss of function
Gene: KIF7  kinesin family member 7

References:
* Sasai N et al. Hedgehog Signal and Genetic Disorders. Front Genet 10:1103 (2019) PMID:31781166
